Reaction: beta-D-ribopyranose (MNXM732914) [side 1] = beta-D-ribopyranose (MNXM732914) [side 2]
Mass and charge balanced. Transport between compartments.
Compounds:
- beta-D-ribopyranose (MNXM732914; chebi:27476), C5H10O5, charge 0, SMILES O[C@@H]1[C@H](O)[C@H](O)CO[C@H]1O

The same reaction in each source database:
- ModelSEED: Ribose [outside] = Ribose [inside]
- ModelSEED: Ribose [inside] = Ribose [outside]

Names: TRANS-RXNAVI-12507.ce.brachyexp.CPD0-1110_CPD0-1110; JM_Cre_695; JM_Cre_697

Source identifiers: ModelSEED rxn29250, ModelSEED rxn34151, ModelSEED rxn34152
MetaNetX MNXR178674
